Organism: Mus musculus

Receptors in cell-cell communication lists:
1. Mfrp (Membrane frizzled-related protein): listed by Baccin 2020, Cain 2020, CellTalkDB, ConnectomeDB2025, LIANA mouse consensus, OmniPath ligrecextra, Skelly 2018; secreted ligand; curators' verdict: not expressed; PMID 21810984, 17122143, 12944416, 24531000, 16600989
2. Adipor1 (Adiponectin receptor protein 1): listed by ConnectomeDB2025; inferred from the human pair; PMID 21836066

Ligand: C1qtnf5
Protein name: Complement C1q tumor necrosis factor-related protein 5